Altered, cholesterol metabolism
Key event 2115, AOP-Wiki

Level of organisation: Molecular
Upstream events: Binding of (ant)agonist to liver X receptor; Binding of (ant)agonist to peroxisome proliferator–activated receptor alpha
Downstream events: Reduced number of oligodendrocytes; Altered Liver X receptor activity

Part of:
- Unknown MIE altering cholesterol metabolism leading to decreased cognition (AOP 487, as key event)
- Reduced oligodendrocyte differentiation during neurodevelopment leading to impaired learning and memory (AOP 525, as key event)